Reaction: Dolichol(11subunits)diphosphate + H2O = Dolichol(11subunits)phosphate + phosphate
Not balanced or not checked.
Compounds:
- Dolichol(11subunits)diphosphate (MNXM1092912; biggM:doldp11)
- H2O (WATER; mnx:WATER), H2O, charge 0, SMILES [H]O[H]
- Dolichol(11subunits)phosphate (MNXM1092916; biggM:dolp11)
- phosphate (MNXM9; chebi:43474), HO4P, charge -2, SMILES [H]OP(=O)([O-])[O-]

The same reaction in each source database:
- BiGG: H+ + Phosphate + Dolichol(11subunits)phosphate = H2O H2O + Dolichol(11subunits)diphosphate

Names: Dolicholdiphosphatephosphatase(11subunit)

Source identifiers: BiGG DOLDPP11
MetaNetX MNXR155986
